Curated chemical-gene interactions, Comparative Toxicogenomics Database
Organism: Rattus norvegicus

Effects on cell and tissue processes:
- the compound inhibits the reaction [potassium superoxide results in increased histamine secretion mediated by immunoglobulin], in Peritoneum, Mast Cells (PMID 10969723)

Compound: agrimoniin (MeSH C052420)
